Class: enzyme

Ligands:
PCC0105003 (inhibitor, inhibition; pIC50 8.6; human; PMID 38112022)
PCC0208017 (inhibitor, inhibition; pIC50 8.7; human; PMID 32082974)
compound 14 [PMID: 34333981] (inhibitor, inhibition; pIC50 5.4; human; PMID 34333981)
compound 17d [PMID: 23099093] (inhibitor, inhibition; pIC50 7.9; human; PMID 23099093)

Target: microtubule affinity regulating kinase 3
Family: MARK subfamily
Genes: human MARK3; mouse Mark3; rat Mark3